# FBXO33 (F-box protein 33)

Organism: Homo sapiens
Source: UbiBrowser, known E3 ligase substrates

E3 family: F-box

Substrates (2):
- EIF3F (eukaryotic translation initiation factor 3 subunit F): PMID 18354498
- YBX1 (Y-box binding protein 1): SCF(FBXO33) directs ubiquitination of YBX1
